Curated chemical-gene interactions, Comparative Toxicogenomics Database
Organism: Rattus

Interactions in context:
- the compound inhibits the reaction [Dexamethasone results in increased activity of TAT protein] (PMID 15755314)

Compound: N-dichlorofluoromethylthio-N',N'-dimethyl-N-p-tolylsulfamide (MeSH C070021)
